Reaction: 3'-D-Valyl-gemcitabine (MNXM166049) + H2O (WATER) = gemcitabine (MNXM18032) + D-valine (MNXM8512)
Not balanced or not checked.
Compounds:
- 3'-D-Valyl-gemcitabine (MNXM166049; sabiorkM:27720)
- H2O (WATER; mnx:WATER), H2O, charge 0, SMILES [H]O[H]
- gemcitabine (MNXM18032; chebi:175901), C9H11F2N3O4, charge 0, SMILES NC1=NC(=O)N([C@@H]2O[C@H](CO)[C@@H](O)C2(F)F)C=C1
- D-valine (MNXM8512; chebi:74338), C5H11NO2, charge 0, SMILES CC(C)[C@@H]([NH3+])C(=O)[O-]

The same reaction in each source database:
- SABIO-RK: H2O + 3'-D-Valyl-gemcitabine = D-Valine + Gemcitabine

Names: carboxylesterase
EC numbers: 3.1.1.1 (carboxylesterase)
Source identifiers: SABIO-RK 12430
MetaNetX MNXR131320
